Comparing Redox and Intracellular Signalling Responses to Cold Plasma in Wound Healing and Cancer
Comparing Redox and Intracellular Signalling Responses to Cold Plasma in Wound Healing and Cancer. Adrian I. Abdo, et al. Curr Issues Mol Biol. 2024 May;46(5). PMC11120013, F2

CP-derived RONS promote wound healing by dissociating Kelch-like ECH-associated protein 1 (Keap1)/nuclear factor erythroid-2 related factor 2 (Nrf2) to activate the antioxidant response element (ARE), rearranging cytoskeletal architecture to promote cell motility, recruiting inflammatory cells, and autocrine signalling to promote cell survival, proliferation, and angiogenesis. The Jun N-terminal kinase (JNK) pathway has been shown to potentiate Nrf2 activation, but the mechanisms are still unclear (indicated by “?”), while Akt decreases p53 expression to promote Nrf2. Keap1 activity may also go beyond the canonical function of inhibiting Nrf2, but these functions are greyed out to indicate the unexplored nature of these potential responses to CP

Candidate Homo sapiens genes, from OCR of the figure and alias matching: HBEGF, EGF, CP, KEAP1, NQO1, CAT
